Histidine Metabolism in Blattabacterium cuenoti
Subsystem of González-Domenech2012_MetabolicNetwork_iCG230 (BioModels MODEL1110130001), a genome-scale metabolic model of Blattabacterium cuenoti. It holds 10 reactions and 9 genes.

- ATP_C10H12N5O13P3 + alpha-D-Ribose 5-phosphate_C5H9O8P → AMP_C10H12N5O7P + H+_H + 5-Phospho-alpha-D-ribose 1-diphosphate_C5H8O14P3 in the cytosol. phosphoribosylpyrophosphate synthetase (EC 2.7.6.1), encoded by BPLAN_142. PMID 19880743.
- ATP_C10H12N5O13P3 + 5-Phospho-alpha-D-ribose 1-diphosphate_C5H8O14P3 → Diphosphate_HO7P2 + 1-(5-Phosphoribosyl)-ATP in the cytosol. ATP phosphoribosyltransferase (EC 2.4.2.17), encoded by BPLAN_207. PMID 19880743.
- H2O_H2O + 1-(5-Phosphoribosyl)-ATP → H+_H + Diphosphate_HO7P2 + 1-(5-Phosphoribosyl)-AMP in the cytosol. phosphoribosyl-ATP pyrophosphatase (EC 3.6.1.31), encoded by BPLAN_200. PMID 19880743.
- H2O_H2O + 1-(5-Phosphoribosyl)-AMP → 1-(5-Phosphoribosyl)-5-[(5-phosphoribosylamino)methylideneamino]imidazole-4-carboxamide in the cytosol. phosphoribosyl-AMP cyclohydrolase (EC 3.5.4.19), encoded by BPLAN_200. PMID 19880743.
- 1-(5-Phosphoribosyl)-5-[(5-phosphoribosylamino)methylideneamino]imidazole-4-carboxamide → 5-[(5-phospho-1-deoxyribulos-1-ylamino)methylideneamino]-1-(5-phosphoribosyl)imidazole-4-carboxamide in the cytosol. _1-(5-phosphoribosyl)-5-[(5-phosphoribosylamino)methylideneamino)imidazole-4-carboxamide isomerase (irreversible) (EC 5.3.1.16), encoded by BPLAN_202. PMID 19880743.
- L-Glutamine_C5H10N2O3 + 5-[(5-phospho-1-deoxyribulos-1-ylamino)methylideneamino]-1-(5-phosphoribosyl)imidazole-4-carboxamide → 5-Amino-1-(5-Phospho-D-ribosyl)imidazole-4-carboxamide + D-erythro-1-(Imidazol-4-yl)glycerol 3-phosphate_C6H9N2O6P + L-Glutamate_C5H8NO4 + H+_H in the cytosol. Imidazole-glycerol-3-phosphate synthase (EC 2.4.2.-, 4.1.3.-, 4.3.2.), encoded by BPLAN_203 and BPLAN_201. PMID 19880743.
- D-erythro-1-(Imidazol-4-yl)glycerol 3-phosphate_C6H9N2O6P → H2O_H2O + 3-(Imidazol-4-yl)-2-oxopropyl phosphate_C6H7N2O5P in the cytosol. imidazoleglycerol-phosphate dehydratase (EC 4.2.1.19), encoded by BPLAN_204. PMID 19880743.
- H2O_H2O + L-Histidinol_C6H12N3O + 2 Nicotinamide adenine dinucleotide_C21H26N7O14P2 → 3 H+_H + L-Histidine_C6H9N3O2 + 2 Nicotinamide adenine dinucleotide - reduced_C21H27N7O14P2 in the cytosol. histidinol dehydrogenase (EC 1.1.1.23), encoded by BPLAN_206. PMID 19880743.
- H2O_H2O + L-Histidinol phosphate_C6H11N3O4P → L-Histidinol_C6H12N3O + Phosphate_HO4P in the cytosol. histidinol-phosphatase (EC 3.1.3.15), encoded by BPLAN_204. PMID 19880743.
- L-Glutamate_C5H8NO4 + 3-(Imidazol-4-yl)-2-oxopropyl phosphate_C6H7N2O5P ⇌ 2-Oxoglutarate + L-Histidinol phosphate_C6H11N3O4P in the cytosol. histidinol-phosphate transaminase (EC 2.6.1.9), encoded by BPLAN_205. PMID 19880743.